Organism: Homo sapiens
Source: DisGeNet, disease

Members (4):
1. ATF6, GNAT2, OPN1MW, PDE6H

Category: Color Blindness, Red-Green